# SIAH2
Type: protein
Organism: Homo sapiens
Identifier: O43255
Protein name: E3 ubiquitin-protein ligase SIAH2

Curated causal relations that act on it:
DYRK2 (Dual specificity tyrosine-phosphorylation-regulated kinase 2) up-regulates SIAH2 by phosphorylation at Ser28 (PQPQHTPsPAAPPAA), Thr119 (PTCRGALtPSIRNLA), Ser68 (GGGAGPVsPQHHELT), Ser16 (PSANKPCsKQPPPQP), Thr26 (PPPQPQHtPSPAAPP).
  Evidence (PMID 22878263; Homo sapiens): In the present study, we identify the serine/threonine kinase dyrk2 as siah2 interaction partner that phosphorylates siah2 at five residues (ser16, thr26, ser28, ser68, and thr119). accordingly, phosphorylated siah2 is more active than the wild-type e3 ligase and shows an increased ability to trigger the hif-1?-Mediated transcriptional response and angiogenesis.

MAPK14 (Mitogen-activated protein kinase 14) up-regulates SIAH2 by phosphorylation.
  Evidence (PMID 17003045; Homo sapiens): We show that siah2 is subject to phosphorylation by p38 mapk, which increases siah2-mediated degradation of phd3.

SRC (Proto-oncogene tyrosine-protein kinase Src) up-regulates the activity of SIAH2 by phosphorylation.
  Evidence (PMID 23700162; Homo sapiens): In human breast cancer cell lines, the protein kinase Src has been shown to activate Siah2 by phosphorylation of tyrosines 86, 140, and 263. This function is promoted by Src phosphorylation of Siah2, which increases C/EBPdelta binding, ubiquitination, and degradation.

Ub:E2 (complex: E2 conjugating enzyme, Ubiquitin) up-regulates the activity of SIAH2 by ubiquitination.
  Evidence (PMID 34199813; Homo sapiens): The ubiquitination process is mediated sequentially by three classes of enzymes consisting of a Ub-activating enzyme E1, a Ub-conjugating enzyme E2, and a Ub ligase E3. Ub is first activated by E1 in an adenosine 5′-triphosphate (ATP)-dependent manner t